Thiamine diphosphate biosynthesis in Polaromonas naphthalenivorans (strain CJ2)

Class: Cofactor biosynthesis

Member: Phosphomethylpyrimidine synthase, gene thiC (Pnap_0019), UniProt A1VI67, EC 4.1.99.17
  5-amino-1-(5-phospho-beta-D-ribosyl)imidazole + S-adenosyl-L-methionine = 4-amino-2-methyl-5-(phosphooxymethyl)pyrimidine + CO + 5'-deoxyadenosine + formate + L-methionine + 3 H(+) [RHEA:24840]
  Cofactors: [4Fe-4S] cluster
  Function: Catalyzes the synthesis of the hydroxymethylpyrimidine phosphate (HMP-P) moiety of thiamine from aminoimidazole ribotide (AIR) in a radical S-adenosyl-L-methionine (SAM)-dependent reaction.
  Evidence for the pathway: by sequence model
